sulfanitran
Mus musculus, Comparative Toxicogenomics Database, MeSH C009349

Interactions in context:
- sulfanitran inhibits the reaction [Oleanolic Acid results in increased expression of AKP3 protein] (PMID 39030772)
- sulfanitran inhibits the reaction [Oleanolic Acid results in increased expression of GOT1 protein] (PMID 39030772)
- sulfanitran inhibits the reaction [Oleanolic Acid results in increased expression of GPT protein] (PMID 39030772)
